MNXR170476: reaction in the MetaNetX namespace

Reaction: apo--[retinol-binding protein] + 2-heptanoyl-sn-glycero-3-phosphocholine + all-trans-retinyl heptanoate = all-trans-retinol--[retinol-binding protein] + 1,2-diheptanoyl-sn-glycero-3-phosphocholine
Not balanced or not checked.
Compounds:
- apo--[retinol-binding protein] (MNXM1090890; rheaG:14426)
- 2-heptanoyl-sn-glycero-3-phosphocholine (MNXM69033; chebi:138266), C15H32NO7P, charge 0, SMILES CCCCCCC(=O)O[C@H](CO)COP(=O)([O-])OCC[N+](C)(C)C
- all-trans-retinyl heptanoate (MNXM745609; chebi:138724), C27H42O2, charge 0, SMILES CCCCCCC(=O)OC/C=C(C)/C=C/C=C(C)/C=C/C1=C(C)CCCC1(C)C
- all-trans-retinol--[retinol-binding protein] (MNXM1090891; rheaG:14428)
- 1,2-diheptanoyl-sn-glycero-3-phosphocholine (MNXM70746; chebi:138195), C22H44NO8P, charge 0, SMILES CCCCCCC(=O)OC[C@H](COP(=O)([O-])OCC[N+](C)(C)C)OC(=O)CCCCCC

The same reaction in each source database:
- Rhea 55320: 1,2-diheptanoyl-sn-glycero-3-phosphocholine + all-trans-retinol--[retinol-binding protein] = all-trans-retinyl heptanoate + 2-heptanoyl-sn-glycero-3-phosphocholine + apo--[retinol-binding protein]
